MNXR178717: TRANS-RXNAVI-26433.ce.brachyexp.CPD-10299_CPD-10299

Reaction: beta-D-Galp-(1->6)-D-Galp [side 1] = beta-D-Galp-(1->6)-D-Galp [side 2]
Mass and charge balanced. Transport between compartments.

The same reaction in each source database:
- ModelSEED rxn29381 (TRANS-RXNAVI-26433.ce.brachyexp.CPD-10299_CPD-10299): (1,6)-beta-galactobiose [outside] = (1,6)-beta-galactobiose [inside]
